Organism: Rhizorhabdus wittichii (strain DSM 6014 / CCUG 31198 / JCM 15750 / NBRC 105917 / EY 4224 / RW1) (Sphingomonas wittichii)

Sub-pathway: L-isoleucine from 2-oxobutanoate
Step 2 of 4: Ketol-acid reductoisomerase (NADP(+)), gene ilvC (Swit_0611), UniProt A5V3W3, EC 1.1.1.86
  (2R)-2,3-dihydroxy-3-methylbutanoate + NADP(+) = (2S)-2-acetolactate + NADPH + H(+) [RHEA:22068]
  (2R,3R)-2,3-dihydroxy-3-methylpentanoate + NADP(+) = (S)-2-ethyl-2-hydroxy-3-oxobutanoate + NADPH + H(+) [RHEA:13493]
  Cofactors: Mg(2+)
  Function: Involved in the biosynthesis of branched-chain amino acids (BCAA). Catalyzes an alkyl-migration followed by a ketol-acid reduction of (S)-2-acetolactate (S2AL) to yield (R)-2,3-dihydroxy-isovalerate. In the isomerase reaction, S2AL is rearranged via a Mg-dependent methyl migration to produce 3-hydroxy-3-methyl-2-ketobutyrate (HMKB). In the reductase reaction, this 2-ketoacid undergoes a metal-dependent reduction by NADPH to yield (R)-2,3-dihydroxy-isovalerate.
  Evidence for the pathway: by sequence model

Pathway: L-isoleucine biosynthesis (amino-acid biosynthesis) in Rhizorhabdus wittichii (strain DSM 6014 / CCUG 31198 / JCM 15750 / NBRC 105917 / EY 4224 / RW1) (Sphingomonas wittichii).
